A compound

[Properties]
Formula: C9H13NO2
Exact mass: 167.0946
Mol weight: 167.20

Name of this compound: Phenylephrine
KEGG compound C07441

[Comment]
Same as: D08365

[Cross-references]
CAS: 59-42-7
PubChem: 9645
NIKKAJI: J8.601K
